Apoptosis Induction, a Sharp Edge of Berberine to Exert Anti-Cancer Effects, Focus on Breast, Lung, and Liver Cancer
Apoptosis Induction, a Sharp Edge of Berberine to Exert Anti-Cancer Effects, Focus on Breast, Lung, and Liver Cancer. Yi Zhu, et al. Front Pharmacol. 2022;13:803717. PMC8830521, F6

The pro-apoptotic mechanisms of BBR in liver cancer. BBR promotes apoptosis by suppressing the expression of SLC1A5 and c-MYC (; ). BBR increases the expression of CDKIs p21Cip1 and p27Kip1 via regulating the AKT/FoxO3a signaling pathway (). Likewise, BBR induces apoptosis through iPLA2/LOX-5/LTB4 pathway and PHLPP2-AKT-MST1 axis (; ). Besides, BBR inhibits cell proliferation through ERK1/2 and GPT1 axis (; ). BBR can regulate adenylate cyclase signaling in association with MKK3/6 stabilization to exert necroptosis (). BBR upregulates miR-22-3p to inhibit cell proliferation (). Furthermore, BBR simultaneously inhibits NF-κB p65 and β-catenin translation to promote apoptosis (). The apoptosis promotion of BBR may also be related to the inhibition of PI3K/AKT, p38 MAPK/ERK-COX2 and HIF-1α (; ; ).

Possible Homo sapiens genes, matched automatically to the figure's text: CTNNB1, SMO, MYCN, MYC, PHLPP2, MT-CO2
Possible Mus musculus genes, matched automatically to the figure's text: Ctnnb1, Smo, Mycn, Myc, tor, Phlpp2, mt-Co2
